EC 1.1.99.B10: Ser-type anaerobic sulfatase-maturating enzyme (BRENDA)
Reaction: a [sulfatase]-L-serine + S-adenosyl-L-methionine + reduced acceptor = a [sulfatase]-3-oxo-L-alanine + L-methionine + 5'-deoxyadenosine + acceptor
Class: Oxidoreductases > Acting on the CH-OH group of donors > With unknown physiological acceptors
Synonyms: anaerobic sulfatase-maturating enzyme, anSME, AtsB, nSMEcpe